Functional roles, each with the reactions it catalyses.

Pyrroline-5-carboxylate reductase (EC 1.5.1.2)
  rxn00929: NADH + 2 H+ + 1-Pyrroline-5-carboxylate => NAD + L-Proline
  rxn00931: NADPH + 2 H+ + 1-Pyrroline-5-carboxylate => NADP + L-Proline

These steps belong to the SEED subsystem A Hypothetical Protein Related to Proline Metabolism.
Class: Amino Acids and Derivatives > Proline and 4-hydroxyproline